Cytochrome b561 domain-containing protein 2 (gene CYB561D2, UniProt O14569, HMDBP01759, locus 3p21.3); also called Putative tumor suppressor protein 101F6

Organism: Homo sapiens
EC: 7.2.1.3
Location: Membrane; Multi-pass membrane protein (Probable)
General function: Involved in metal ion binding
Domains: Cytochrom_B561 (PF03188)

Associated metabolites
Heme

Gene Ontology
Component: intrinsic to membrane; integral to membrane; membrane part; cell part

References
PMID 14702039, PMID 15489334, PMID 16641997, PMID 19892738, PMID 11085536